Relations of Homo sapiens PDX1 in Comparative Toxicogenomics Database, through Pathway Commons
Gene-to-gene relations here were derived automatically, often by joining two papers through a shared chemical. They need not mean that one gene acts on the other.

PDX1 has its expression controlled by SIRT1 [PMID 21163946].
PDX1 is affected by 6-chloro-2,3,4,9-tetrahydro-1H-carbazole-1-carboxamide [PMID 21163946]; Glucose [PMID 9873045, 11574405, 22558381]; LY294002 [PMID 9873045]; Monobutylphthalate [PMID 38048874]; Resveratrol [PMID 21163946]; SB 203580 [PMID 9873045, 11574405]; amiloride [PMID 16405074]; arsenite(3-) [PMID 23974009]; benzo[a]pyrene [PMID 22316170, 27901495]; bisphenol A [PMID 31601247]; calyculin a [PMID 11574405]; cytochalasin D [PMID 16405074]; fonofos [PMID 22847954]; fulvestrant [PMID 31601247]; harmine [PMID 25751815]; hexadecanoic acid [PMID 18155663, 22558381]; mono(2-ethylhexyl) phthalate [PMID 38048874]; okadaic acid [PMID 11574405]; parathion [PMID 22847954]; sodium arsenite [PMID 9873045, 11574405]; terbufos [PMID 22847954]; wortmannin [PMID 9873045, 11574405].